The gene targets of miRNA identified by NGS in the AIS patients and their role in osteoblast and osteoclast differentiation depicted from KEGG and DIANA miRPath v3
Circulating miRNAs as diagnostic biomarkers for adolescent idiopathic scoliosis. José Luis García-Giménez, et al. Sci Rep. 2018;8:2646. PMC5805715, F4

Schematic representation of the gene targets of miRNA identified by NGS in the AIS patients and their role in osteoblast and osteoclast differentiation depicted from KEGG and DIANA miRPath v3. The continuous blunt end line indicates the gene interactions with the overexpressed miRNA. The dotted grey blunt end line indicates the gene interactions with the down-regulated miRNA. Osteoblast progenitor formation is mediated by Smad cascade signalling through the activation of the TGFβ and Wnt signalling pathways. Smad become phosphorylated and migrates into the nucleus, where it induces Runx2, Dlx5 and Sp7/Osterix transcription to induce the differentiation of osteoblasts. In these intricate mechanisms, microRNAs can modulate key genes to control osteoblast and osteoclast differentiation. miR-671–5p blocks BMPR2 and Smad2/3, which are key regulators on this pathway. So the down-regulation of this miR-671 may contribute to the osteoblast differentiation pathway. mir-27a also blocks BMPRI/II and thus produces the inhibition of this pathway, which is also affected by the miR-122 interaction with BMP4. However, the dual role of miR-27a can activate osteoblast differentiation by the activation of Wnt signalling through the inhibition of APC. In such circumstances APC do not form a complex with glycogen synthase kinase 3 (GSK3B), so the levels of non-phosphorylated β-catenin increase and migrate to the nucleus, where it associates with members of the TCF/LEF transcription factors by controlling the gene transcription of RUNX2. However, osteoblast differentiation may undergo the upstream regulation of Wnt by miR-122, which alters this pathway. Finally, miR-223 may contribute to affect osteoclast -specific genes transcription and the maturation of functional osteoclasts by inhibiting NFIA, the inhibitor of osteoclast differentiation, which results in increased osteoclast activation.

Automatic matches of the figure's words to Homo sapiens gene names (unchecked): SMAD4, SMAD5, SMAD1, BMP4, BMP2, FGF2, RUNX2, SMAD2, SMAD3, SP7, CTNNB1, APC, GSK3B, CTSK, NFIA, 100187907
